MNXR94730: 2,3-Dihydroxy-3-methylpentanoate transport, chloroplast

Reaction: (2R,3R)-2,3-dihydroxy-3-methylpentanoate (MNXM1202) [side 1] = (2R,3R)-2,3-dihydroxy-3-methylpentanoate (MNXM1202) [side 2]
Mass and charge balanced. Transport between compartments.

The same reaction in each source database:
- BiGG 23DHMPth (2,3-Dihydroxy-3-methylpentanoate transport, chloroplast): (R)-2,3-Dihydroxy-3-methylpentanoate [chloroplast] = (R)-2,3-Dihydroxy-3-methylpentanoate [cytosol]
- ModelSEED rxn33687 (2,3-Dihydroxy-3-methylpentanoate transport; TR_met3_c_m): 2,3-Dihydroxy-3-methylvalerate [inside] = 2,3-Dihydroxy-3-methylvalerate [outside]
- ModelSEED rxn34347 (2,3-Dihydroxy-3-methylpentanoate transport, chloroplast; 2,3-Dihydroxy-3-methylpentanoate transport; R_23DHMPth): 2,3-Dihydroxy-3-methylvalerate [inside] = 2,3-Dihydroxy-3-methylvalerate [outside]
